3-protein systems exist in gram negative bacteria.
They are composed of an inner membrance component (IM), an outer membrane
component (OM) and a periplasmic accessory protein (often
called a membrane fusion protein).

----
See "Multidrug Resistance Mechanisms: Drug Efflux Across
Two Membranes" by Zgurskaya and Nikaido, Molecular
Microbiology (2000) 37(2), 219-225
----
"Structure and Function of Efflux Pumps that Confer Resistancde to Drugs" by
Borges-Walmsley, McKeegan, Walmsley

Biochem J. (2003) 376, 313-338
----
Multidrug efflux systems in Gram-negative bacteria" by
Moreira, de Souza, and Moraes

Brazilian Journal of Microbiology, vol. 35, no 1-2, 1-21
----

Here we are sticking with

Multidrug resistance protein A [corresponds to the membrane fustion protein]
and
Multidrug resistance protein B [corresponds to the IM]

These are the curators' notes on the SEED subsystem Multidrug Resistance, 2-protein version Found in Gram-positive bacteria.